Curated lipid reactions of one Homo sapiens enzyme (SwissLipids):

- 1 H2O + 1 N-(octadecanoyl)-sphing-4-enine-1-phosphocholine => 1 choline phosphate + 1 N-(octadecanoyl)-sphing-4-enine + 1 H+ [RHEA:54285]
- H2O + 1,2-dihexadecanoyl-sn-glycero-3-phosphocholine => choline phosphate + 1,2-dihexadecanoyl-sn-glycerol + H+ [RHEA:45305]
- H2O + Sphingomyelin (d18:1(4E)) => Ceramide (d18:1(4E)) + H+ + choline phosphate [RHEA:19254]

Name of this entry: SMPD1 (Sphingomyelin phosphodiesterase, P17405), Homo sapiens.